A compound

Properties
Formula: C29H35NO2
Exact mass: 429.2668
Mol weight: 429.59

This compound is Mifepristone.
KEGG compound C07652
Also called: RU-486

Comment
Same as: D00585

Cross-references
CAS: 84371-65-3
PubChem: 9854
ChEBI: 50692
PDB-CCD: 486[PDBj]
J-GLOBAL: J23.743D
